Protein: DAP3 (death associated protein 3)
Organism: Homo sapiens
Source: PhosphoSitePlus regulatory sites
Protein type: Apoptosis; Mitochondrial; Nuclear receptor co-regulator
UniProt: P51398

Modified sites with a known effect (5):
- S215 phosphorylation: YVWNKREsTEKGSPL | domain DAP3 | process: apoptosis, induced | PMID 18227431
- T216 phosphorylation: VWNKREStEKGSPLG | domain DAP3 | process: apoptosis, induced | PMID 18227431
- T237 phosphorylation: ITRVRNAtDAVGIVL | domain DAP3 | process: apoptosis, induced | PMID 18227431
- S251 phosphorylation: LKELKRQsSLGMFHL | domain DAP3 | process: apoptosis, induced | PMID 18227431
- S252 phosphorylation: KELKRQSsLGMFHLL | domain DAP3 | process: apoptosis, induced | PMID 18227431
